Transport systems of one family in the Transporter Classification Database (Viral Fusion Pores).

The Semliki Forest Virus (SFV) (Class II) Structural polyprotein (1253 aas; E1=816-1253 E2=334-774). The fusion peptide is residues 895 - 913 (Apellániz et al. 2014). The 6K viroporin transports monovalent cations and Ca2+ (Hyser and Estes 2015). Conformational change and protein-protein interactions of this fusion protein have been considered (Gibbons et al. 2004).
Example: Structural polyprotein of Semliki Forest Virus (P03315) [Virus (Flaviviridae)]
Substrates: calcium(2+), monoatomic monocation
Protein: P03315 - Structural polyprotein - Semliki forest virus (SFV) - 5 TMS - Host cell membrane / Multi-pass membrane protein
Structures: 1DYL, 1I9W, 1RER, 1VCP, 1VCQ, 2ALA, 2V33
PMIDs: 6935652, 6985476, 7398872, 6087344, 3143715, 2005112, 2072453, 1985194, 1962454, 1433520, 7983743, 9425157, 9642067, 10573423, 12438597, 12584323, 9094737, 10882067, 11301009, 14737160

The Ross River virus 6K protein. The class II fusion peptide is residues 896 - 914 (Apellániz et al. 2014). The 6K protein transports monovalent cations and Ca2+ (Hyser and Estes 2015).
Example: 6K protein of Ross River Virus (P08491) [Arbovirus (Togaviridae; alphavirus genus)]
Substrates: calcium(2+), monoatomic monocation
Protein: P08491 - Structural polyprotein - Ross river virus (strain T48) (RRV) - 5 TMS - Host cell membrane / Multi-pass membrane protein
Structures: 6VYV
PMIDs: 6310876, 6291034, 2849242, 6087344

The Barmah Forest virus 6K protein (58 aas; present within the viral structural polyprotein (P89946))
Example: 6K protein of Barmah Forest Virus (P89946) [Arbovirus (Alphavirus genus)]
Substrates: molecule
Protein: P89946 - Structural polyprotein - Barmah forest virus (BFV) - 6 TMS - Host cell membrane / Multi-pass membrane protein
Structures: 2YEW

The Sindbis virus 6K protein (55 aas; present within the structural polyprotein (AAC83379)). Transports monovalent cations and Ca2+ (Hyser and Estes 2015).
Example: 6K protein of Sindbis Virus (Q9YJX7) [Virus]
Substrates: calcium(2+), monoatomic monocation
Protein: Q9YJX7 - Structural polyprotein - Sindbis virus (SINV) - 5 TMS - Virion / Lipid-anchor
PMIDs: 10769078

Salmonid α-virus 6K protein of 1319 aas and 6 TMSs in a possible 1 + 4 + 1 TMS arrangement (Elmasri et al. 2022).
Example: 6K protein of Salmonid virus
Protein: AFJ15605.1 - structural protein - Salmonid alphavirus subtype 3 - 6 TMS

Structural polyprotein, E2-6K-E1 region of 923 aas and 5 TMSs in a 4 (central) + 1 (C-terminal) TMS arrangement (Huang and Fischer 2022).
Example: E2-6K-E1 polyproptein of Chikungunya virus (CHIIKV).
Substrates: molecule
Protein: G0LWX4 - Structural polyprotein, E2-6K-E1 region - Chikungunya virus (CHIKV) - 5 TMS - Membrane / Multi-pass membrane protein

Substrates: ion
Protein: YP_010806427.1

This is The Viral Pore-forming Membrane Fusion Protein-4 (VMFP4) Family (TC 1.G.4).